SERPINH1
Organism: Homo sapiens
Identifier: P50454
Protein name: Serpin H1

Regulation collected from pathway and interaction resources:
1. CDK9 (Cyclin-dependent kinase 9) acts on SERPINH1 [HPRD, PhosphoPoint; PMID 11572868]
2. hsa-miR-29a-3p targets the mRNA of SERPINH1 [miRTarBase; PMID 22745231, 24141696, 26199111]
3. hsa-miR-29b targets the mRNA of SERPINH1 [miRTarBase; PMID 22745231, 25744716, 27477081]
4. hsa-miR-148a* targets the mRNA of SERPINH1 [miRTarBase; PMID 32235846]
5. hsa-miR-29c targets the mRNA of SERPINH1 [miRTarBase; PMID 22745231]
6. hsa-miR-767-5p targets the mRNA of SERPINH1 [miRTarBase; PMID 22745231]
7. Binding partners, no direction known: CD9 [HPRD, SPIKE; PMID 10227388, 16189514]; SLC35F6 [HPRD, SPIKE; PMID 16169070]

Intercellular roles and location: ecm, intracellular, transmembrane